Type: complex
Organism: Homo sapiens

Targets:
1. [this complex] destabilizes CDKN1B by polyubiquitination. PMID 15531880

Regulator: KPC
Identifier: SIGNOR-C523
Members: RNF123, UBAC1